7alpha,27-Dihydroxycholesterol
KEGG compound C06341
Also called: Cholest-5-ene-3beta,7alpha,26-triol; Cholest-5-ene-3beta,7alpha,27-triol

Properties
  Formula: C27H46O3
  Exact mass: 418.3447
  Mol weight: 418.65

Reactions
  Cholest-5-ene-3beta,26-diol + [Reduced NADPH---hemoprotein reductase] + Oxygen <=> 7alpha,27-Dihydroxycholesterol + [Oxidized NADPH---hemoprotein reductase] + H2O (R07372, EC 1.14.14.23, 1.14.14.29)
  7alpha,27-Dihydroxycholesterol + NAD+ <=> 7alpha,26-Dihydroxy-4-cholesten-3-one + NADH + H+ (R08724, EC 1.1.1.181)

Pathways
  Primary bile acid biosynthesis (map00120)

Classification
  Lipids > ST  Sterol lipids > ST01 Sterols > ST0101 Cholesterol and derivatives
  Lipids > ST  Sterol lipids > ST04 Bile acids and derivatives > ST0403 C27 bile acids, alcohols, and derivatives

Cross-references
  CAS: 4725-24-0
  PubChem: 8577
  ChEBI: 18431
  LIPIDMAPS: LMST04030081
  J-GLOBAL: J575.886F
